Class: protein

Ligands:
1. Approved drug: mindeudesivir (inhibitor, inhibition; sars-cov-2; PMID 34584244)
2. Approved drug: remdesivir (inhibitor, inhibition; sars-cov; PMID 32284326)
3. Approved drug: remdesivir (inhibitor, inhibition, non-selective; sars-cov-2; PMID 32284326)
4. GS-621763 (inhibitor, inhibition; sars-cov-2; PMID 34545367)
5. V2043 (inhibitor, inhibition; sars-cov)
6. azvudine (inhibitor, inhibition; sars-cov-2; PMID 39078037)
7. losudesivir (inhibitor, inhibition; sars-cov-2; PMID 40250816)
8. obeldesivir (inhibitor, inhibition; sars-cov-2; PMID 34450570)

Target: CoV RNA-dependent RNA polymerase
Family: Coronavirus (CoV) proteins